Dzip1 (MGI:MGI:1914311)
Organism: Mus musculus
Type: Gene Ontology causal activity model

Annotated activities:
- Dzip1 acts causally upstream of or within positive regulation of cilium assembly [mutant phenotype: PMID 27979967]
- Dzip1 acts causally upstream of or within establishment of protein localization (occurs in fibroblast; occurs in centriole; primary input Q2XQY6) [mutant phenotype: PMID 23955340]
- Dzip1 acts causally upstream of or within cilium organization [mutant phenotype: PMID 27979967]
- Dzip1 acts causally upstream of or within cilium assembly (occurs in fibroblast) [mutant phenotype: PMID 23955340]
- Dzip1 acts causally upstream of or within protein localization to organelle (occurs in centriole; input Cby1) [mutant phenotype: PMID 29487109]
- Dzip1 acts causally upstream of or within smoothened signaling pathway (occurs in embryo) [mutant phenotype: PMID 23955340]
- Dzip1 acts causally upstream of or within establishment of protein localization (occurs in fibroblast; occurs in ciliary basal body; primary input Ift88) [mutant phenotype: PMID 23955340]
- Dzip1 acts causally upstream of or within establishment of protein localization (occurs in ciliary transition fiber; primary input Nin) [mutant phenotype: PMID 23955340]
- Dzip1 acts causally upstream of or within protein localization to cilium [direct assay: PMID 27979967]
- Dzip1 acts causally upstream of or within establishment of protein localization (occurs in fibroblast; occurs in centriole; primary input Ift57) [mutant phenotype: PMID 23955340]
- Dzip1 acts causally upstream of or within regulation of protein binding [mutant phenotype: PMID 27979967]
- Dzip1 acts causally upstream of or within establishment of protein localization (occurs in ciliary tip; occurs in fibroblast; primary input Ift88) [mutant phenotype: PMID 23955340]
- Dzip1 acts causally upstream of or within establishment of protein localization (occurs in ciliary transition fiber; primary input Cep164) [mutant phenotype: PMID 23955340]
- Dzip1 has protein binding; input Gli3; occurs in fibroblast [physical interaction: PMID 23955340]
- Dzip1 has protein binding; input Pcm1 [physical interaction: PMID 27979967]
- Dzip1 has protein binding; input Bbs4 [physical interaction: PMID 27979967]
- Dzip1 has protein binding; input Bbs2 [physical interaction: PMID 27979967]
- Dzip1 has protein binding; input Cby1 [physical interaction: PMID 29487109]
- Dzip1 has protein binding; input Bbs1 [physical interaction: PMID 27979967]
- Dzip1 has protein binding; input Plk1 [physical interaction: PMID 27979967]
- Dzip1 has protein binding; input Dzip1l [physical interaction: PMID 29487109]
- Dzip1 has protein binding; input Ttc8 [physical interaction: PMID 27979967]
- Dzip1 has protein binding; input Bbs9 [physical interaction: PMID 27979967]
- Dzip1 has protein binding; input Bbs5 [physical interaction: PMID 27979967]
- Dzip1 has protein sequestering activity; input Gli3; occurs in cytoplasm; occurs in fibroblast [mutant phenotype: PMID 23955340]
- Dzip1 has protein sequestering activity; input Gli3; occurs in cytoplasm; occurs in mesenchymal stem cell [mutant phenotype: PMID 23955340]
Other statements:
- Dzip1 (located in centriole) [direct assay: PMID 29487109]
- Dzip1 (located in ciliary basal body (part of fibroblast)) [mutant phenotype: PMID 23955340]
- Dzip1 (located in cytoplasm (part of mesenchymal stem cell)) [direct assay: PMID 23955340]
- Dzip1 (part of ciliary transition fiber (part of fibroblast)) [mutant phenotype: PMID 23955340]
- PR:000049974 (located in centriolar satellite) [direct assay: PMID 27979967]